Wnt signaling pathway activation in R1A deficient tumor cells
How does cAMP/Protein kinase A signaling lead to tumors in the adrenal cortex and other tissues?. Madson Q. Almeida, et al. Mol Cell Endocrinol. ;336(1-2):162-168. PMC3049838, F3

Schematic representation of Wnt signaling pathway activation in R1α deficient tumor cells. Wnt signaling enrichment was demonstrated in human and mouse tumors associated with cAMP/PKA activation. Up-regulation of WNT3, WNT3A, WNT7 and WISP2 induces the activation of the β-catenin-dependent signaling (canonical pathway). Binding of Wnt ligands to the frizzled, LRP5, and LRP6 receptors inhibits the degradation of β-catenin cytoplasmic complex and leads to nuclear accumulation of β-catenin. CTNNB1 mutations in adrenal tumors also promote β-catenin stabilization. miR-449 is one of the highest down-regulated microRNAs in PPNAD and regulates WISP2 expression. WNT, Wingless-type MMTV integration site family; DKK, Dickkopf; WISP2, WNT1-inducible signaling pathway protein 2; LRP5, low-density lipoprotein receptor-related protein 5; DVL, Dishevelled; APC, activated protein C; GSK3β, glycogen synthase kinase 3 beta; LEF/TCF, lymphoid enhancer factor/T-cell factor; PKA, protein kinase A; PPNAD, primary pigmented nodular adrenocortical disease.

Automatic matches of the figure's words to Homo sapiens gene names (unchecked): APC, GSK3B, CTNNB1, LRP5
Automatic matches of the figure's words to Mus musculus gene names (unchecked): Wnt3a, Wnt3, Apc, Gsk3b, Ctnnb1, Lrp5
